Caption: How C. elegans could develop resistance to monepantel. The ACR-23 receptor is represented by a homopentamer that transports monovalent cations (open circles) into the cytosol. ACR-23 is activated by betaine (filled red circles) and monepantel (filled green circles). Betaine is also transported across the membrane by SNF-3. The synthesis of a functional ACR-23 receptor involves several steps, which if inactivated, could result in partial or full resistance to monepantel. Such steps involve gene expression (circled “1”) and assembly of the receptor (“3”), for example by the chaperone RIC-3. In fact, ric-3 mutants are moderately resistant to monepantel. Mutations in the ACR-23 protein result in resistance to monepantel (“2”). Additional factors could be required for a fully functional ACR-23 receptor (“4”). Blue arrows indicate the synthesis pathway of the ACR-23 receptor. “Rm” represents a putative additional receptor to monepantel. The representation of the proteins in one single membrane tract should not imply that they are expressed in the same cell.
Paper: Acquired resistance to monepantel in C. elegans: What about parasitic nematodes?. Michael Forbiteh Fru, et al. Worm. 2014 Jul-Sep;3(3):e959416. PMC4588160, F1
Pathway figure: Acquired resistance to monepantel in C. elegans: What about parasitic nematodes?
